Dusp1: innate immunity interactions
Curated in InnateDB. Organism: Mus musculus.

Complex of 3 interactors (physical association). coimmunoprecipitation, macrophage, ascites, PMID 20100830
Dusp1 interacts with Creb1 (physical association; Dusp1 dna). chromatin immunoprecipitation assays, macrophage, bone marrow, PMID 19585511
Dusp1 interacts with Jun (physical association; Dusp1 dna). chromatin immunoprecipitation assays, macrophage, bone marrow, PMID 19585511
Dusp1 interacts with Mir101a (transcriptional regulation; Mir101a rna, Dusp1 rna). enzymatic study, epithelial cell, embryonic kidney cell line, PMID 21068409